A KEGG ortholog group

[Reactions catalysed]
L-Phenylalanine <=> Phenethylamine + CO2 (R00699)

[Pathways]
Phenylalanine metabolism (map00360)
Metabolic pathways (map01100)

[Functional classification]
Enzymes > 4. Lyases > 4.1  Carbon-carbon lyases > 4.1.1  Carboxy-lyases > 4.1.1.53  this ortholog

Name of this ortholog: phenylalanine decarboxylase
KEGG ortholog K22427
Symbol: AADC
EC: 4.1.1.53

[Cross-references]
GO: 0050174

[References]
Tieman D et al. Tomato aromatic amino acid decarboxylases participate in synthesis of the flavor volatiles 2-phenylethanol and 2-phenylacetaldehyde. Proc Natl Acad Sci U S A 103:8287-92 (2006) PMID:16698923
